Reaction: H2O + Arg-Leu-Arg-Gly-Gly-AMC <-> Arg-Leu-Arg-Gly-Gly + 7-Amino-4-methylcoumarin (SABIO-RK)

Homo sapiens: ubiquitinyl hydrolase 1 (EC 3.4.19.12), ZUP1 (Q96AP4). Source: A family of unconventional deubiquitinases with modular chain specificity determinants (PMID 29476094).
  H2O + Arg-Leu-Arg-Gly-Gly-AMC => 7-Amino-4-methylcoumarin + Arg-Leu-Arg-Gly-Gly; tissue HEK-293 cell; rate law Michaelis-Menten; recombinant; 30 °C; concentration(unknown compound) 1e-07 M, kcat 4.9 ± 0.4 s^-1, Km(Arg-Leu-Arg-Gly-Gly-AMC) 5.04e-05 ± 1e-05 M, concentration(Arg-Leu-Arg-Gly-Gly-AMC) 0 to 0.0002 M
Human coronavirus NL63: enzyme, 1a (P0C6U6), rep (P0C6X5). Source: X-ray structural and biological evaluation of a series of potent and highly selective inhibitors of human coronavirus papain- like proteases (PMID 24568342).
  H2O + Arg-Leu-Arg-Gly-Gly-AMC => 7-Amino-4-methylcoumarin + Arg-Leu-Arg-Gly-Gly; inhibited by N-[(2-Methoxy-4-pyridinyl)methyl]-1-[(1R)-1-(1-naphthyl)ethyl]-4-piperidinecarboxamide
  H2O + Arg-Leu-Arg-Gly-Gly-AMC => 7-Amino-4-methylcoumarin + Arg-Leu-Arg-Gly-Gly; inhibited by N-(4-Acetamidobenzyl)-1-[(1R)-1-(1-naphthyl)ethyl]-4-piperidinecarboxamide
  Arg-Leu-Arg-Gly-Gly-AMC + H2O => Arg-Leu-Arg-Gly-Gly + 7-Amino-4-methylcoumarin; inhibited by N-(3,4-Difluorobenzyl)-1-[(1R)-1-(1-naphthyl)ethyl]-4-piperidinecarboxamide
  H2O + Arg-Leu-Arg-Gly-Gly-AMC => Arg-Leu-Arg-Gly-Gly + 7-Amino-4-methylcoumarin; inhibited by N-(1,3-Benzodioxol-5-ylmethyl)-1-[(1R)-1-naphthalen-1-ylethyl]piperidine-4-carboxamide
Human coronavirus NL63: enzyme, rep (P0C6X5), 1a (P0C6U6). Source: X-ray structural and biological evaluation of a series of potent and highly selective inhibitors of human coronavirus papain- like proteases (PMID 24568342).
  Arg-Leu-Arg-Gly-Gly-AMC + H2O => 7-Amino-4-methylcoumarin + Arg-Leu-Arg-Gly-Gly; inhibited by N-(3-Fluorobenzyl)-1-[(1R)-1-(1-naphthyl)ethyl]-4-piperidinecarboxamide
  H2O + Arg-Leu-Arg-Gly-Gly-AMC => 7-Amino-4-methylcoumarin + Arg-Leu-Arg-Gly-Gly; inhibited by N-(3-Acetamidobenzyl)-1-[(1R)-1-(1-naphthyl)ethyl]-4-piperidinecarboxamide
SARS coronavirus: enzyme, 1a (P0C6U8), rep (P0C6X7). Source: A noncovalent class of papain-like protease/deubiquitinase inhibitors blocks SARS virus replication (PMID 18852458).
  Arg-Leu-Arg-Gly-Gly-AMC + H2O => 7-Amino-4-methylcoumarin + Arg-Leu-Arg-Gly-Gly; inhibited by 2-Methyl-N-[1-(2-naphthyl)ethyl]benzamide
  H2O + Arg-Leu-Arg-Gly-Gly-AMC => Arg-Leu-Arg-Gly-Gly + 7-Amino-4-methylcoumarin; inhibited by 2-Methyl-N-[(1R)-1-(2-naphthyl)ethyl]benzamide
  H2O + Arg-Leu-Arg-Gly-Gly-AMC => 7-Amino-4-methylcoumarin + Arg-Leu-Arg-Gly-Gly; inhibited by 2-Chloro-N-[(1R)-1-(2-naphthyl)ethyl]benzamide
  Arg-Leu-Arg-Gly-Gly-AMC + H2O => 7-Amino-4-methylcoumarin + Arg-Leu-Arg-Gly-Gly; inhibited by 2-Methyl-N-[(1R)-1-(1-naphthyl)ethyl]benzamide
SARS coronavirus: enzyme, 1a (P0C6U8), rep (P0C6X7). Source: Structure-based design, synthesis, and biological evaluation of a series of novel and reversible inhibitors for the severe acute respiratory syndrome- coronavirus papain-like protease (PMID 19645480).
  H2O + Arg-Leu-Arg-Gly-Gly-AMC => 7-Amino-4-methylcoumarin + Arg-Leu-Arg-Gly-Gly; inhibited by 2-Methyl-5-(methylamino)-N-[(1R)-1-naphthalen-1-ylethyl]benzamide
  Arg-Leu-Arg-Gly-Gly-AMC + H2O => 7-Amino-4-methylcoumarin + Arg-Leu-Arg-Gly-Gly; inhibited by 2-Methyl-N-[(1R)-1-(2-naphthyl)ethyl]benzamide
  H2O + Arg-Leu-Arg-Gly-Gly-AMC => 7-Amino-4-methylcoumarin + Arg-Leu-Arg-Gly-Gly; inhibited by 3-Methyl-N-[(1R)-1-(2-naphthyl)ethyl]benzamide
  Arg-Leu-Arg-Gly-Gly-AMC + H2O => 7-Amino-4-methylcoumarin + Arg-Leu-Arg-Gly-Gly; inhibited by 4-Methyl-N-[(1R)-1-(2-naphthyl)ethyl]benzamide
  Arg-Leu-Arg-Gly-Gly-AMC + H2O => 7-Amino-4-methylcoumarin + Arg-Leu-Arg-Gly-Gly; inhibited by 4-Methoxy-N-[(1R)-1-(2-naphthyl)ethyl]benzamide
  Arg-Leu-Arg-Gly-Gly-AMC + H2O => Arg-Leu-Arg-Gly-Gly + 7-Amino-4-methylcoumarin; inhibited by 2,6-Dimethyl-N-[(1R)-1-(2-naphthyl)ethyl]benzamide
  H2O + Arg-Leu-Arg-Gly-Gly-AMC => 7-Amino-4-methylcoumarin + Arg-Leu-Arg-Gly-Gly; inhibited by 2-Methyl-N-[(1R)-1-(1-naphthyl)ethyl]benzamide
  H2O + Arg-Leu-Arg-Gly-Gly-AMC => Arg-Leu-Arg-Gly-Gly + 7-Amino-4-methylcoumarin; inhibited by 4-Amino-N-[(1R)-1-(1-naphthyl)ethyl]benzamide
  Arg-Leu-Arg-Gly-Gly-AMC + H2O => 7-Amino-4-methylcoumarin + Arg-Leu-Arg-Gly-Gly; inhibited by 5-N-Acetylamino-2-methyl-N-[(1R)-1-(1-naphthyl)ethyl]benzamide
  Arg-Leu-Arg-Gly-Gly-AMC + H2O => Arg-Leu-Arg-Gly-Gly + 7-Amino-4-methylcoumarin; inhibited by 5-Cyano-2-methyl-N-[(1R)-1-(1-naphthyl)ethyl]benzamide
  H2O + Arg-Leu-Arg-Gly-Gly-AMC => Arg-Leu-Arg-Gly-Gly + 7-Amino-4-methylcoumarin; inhibited by 5-Amino-2-(methoxymethyl)-N-[(1R)-1-(1-naphthyl)ethyl]benzamide
  H2O + Arg-Leu-Arg-Gly-Gly-AMC => Arg-Leu-Arg-Gly-Gly + 7-Amino-4-methylcoumarin; inhibited by tert-Butyl N-[[4-methyl-3-[[(1R)-1-naphthalen-1-ylethyl]carbamoyl]phenyl]methyl]carbamate
SARS coronavirus: enzyme, 1a (P0C6U8), rep (P0C6X7). Source: Severe acute respiratory syndrome coronavirus papain-like novel protease inhibitors: design, synthesis, protein-ligand X-ray structure and biological evaluation (PMID 20527968).
  Arg-Leu-Arg-Gly-Gly-AMC + H2O => 7-Amino-4-methylcoumarin + Arg-Leu-Arg-Gly-Gly; inhibited by N-[(4-Methoxyphenyl)methyl]-1-(naphthalen-1-ylmethyl)piperidine-4-carboxamide
  Arg-Leu-Arg-Gly-Gly-AMC + H2O => Arg-Leu-Arg-Gly-Gly + 7-Amino-4-methylcoumarin; inhibited by N-[(3-Methoxyphenyl)methyl]-1-(naphthalen-1-ylmethyl)piperidine-4-carboxamide
  Arg-Leu-Arg-Gly-Gly-AMC + H2O => 7-Amino-4-methylcoumarin + Arg-Leu-Arg-Gly-Gly; inhibited by N-[(3-Methoxyphenyl)methyl]-1-[(1R)-1-naphthalen-1-ylethyl]piperidine-4-carboxamide
  H2O + Arg-Leu-Arg-Gly-Gly-AMC => 7-Amino-4-methylcoumarin + Arg-Leu-Arg-Gly-Gly; inhibited by N-[(3-Methoxyphenyl)methyl]-1-[(1R)-1-naphthalen-2-ylethyl]piperidine-4-carboxamide
  H2O + Arg-Leu-Arg-Gly-Gly-AMC => 7-Amino-4-methylcoumarin + Arg-Leu-Arg-Gly-Gly; inhibited by N-[(2-Methoxyphenyl)methyl]-1-[(1R)-1-naphthalen-2-ylethyl]piperidine-4-carboxamide
  H2O + Arg-Leu-Arg-Gly-Gly-AMC => 7-Amino-4-methylcoumarin + Arg-Leu-Arg-Gly-Gly; inhibited by N-[(3-Methoxyphenyl)methyl]-1-[(1S)-1-naphthalen-2-ylethyl]piperidine-4-carboxamide
  Arg-Leu-Arg-Gly-Gly-AMC + H2O => Arg-Leu-Arg-Gly-Gly + 7-Amino-4-methylcoumarin; inhibited by N-(1,3-Benzodioxol-5-ylmethyl)-1-[(1R)-1-naphthalen-1-ylethyl]piperidine-4-carboxamide
SARS coronavirus: enzyme, 1a (P0C6U8), rep (P0C6X7). Source: X-ray structural and biological evaluation of a series of potent and highly selective inhibitors of human coronavirus papain- like proteases (PMID 24568342).
  Arg-Leu-Arg-Gly-Gly-AMC + H2O => 7-Amino-4-methylcoumarin + Arg-Leu-Arg-Gly-Gly; inhibited by N-(1,3-Benzodioxol-5-ylmethyl)-1-[1-(1-naphthyl)propyl]-4-piperidinecarboxamide
  H2O + Arg-Leu-Arg-Gly-Gly-AMC => Arg-Leu-Arg-Gly-Gly + 7-Amino-4-methylcoumarin; inhibited by N-(1,3-Benzodioxol-5-ylmethyl)-1-[2-hydroxy-1-(1-naphthyl)ethyl]-4-piperidinecarboxamide
  H2O + Arg-Leu-Arg-Gly-Gly-AMC => Arg-Leu-Arg-Gly-Gly + 7-Amino-4-methylcoumarin; inhibited by N-[(1S)-2-Methoxy-1-phenylethyl]-1-[(1R)-1-(1-naphthyl)ethyl]-4-piperidinecarboxamide
  Arg-Leu-Arg-Gly-Gly-AMC + H2O => Arg-Leu-Arg-Gly-Gly + 7-Amino-4-methylcoumarin; inhibited by N-[3-(Acetamidomethyl)benzyl]-1-[(1R)-1-(1-naphthyl)ethyl]-4-piperidinecarboxamide
  H2O + Arg-Leu-Arg-Gly-Gly-AMC => Arg-Leu-Arg-Gly-Gly + 7-Amino-4-methylcoumarin; inhibited by N-(3-Chlorobenzyl)-1-[(1R)-1-(1-naphthyl)ethyl]-4-piperidinecarboxamide
  Arg-Leu-Arg-Gly-Gly-AMC + H2O => 7-Amino-4-methylcoumarin + Arg-Leu-Arg-Gly-Gly; inhibited by N-(3-Fluorobenzyl)-1-[1-(8-quinolinyl)ethyl]-4-piperidinecarboxamide
  Arg-Leu-Arg-Gly-Gly-AMC + H2O => 7-Amino-4-methylcoumarin + Arg-Leu-Arg-Gly-Gly; inhibited by N-(3-Fluorobenzyl)-1-[1-(1-isoquinolinyl)ethyl]-4-piperidinecarboxamide
  Arg-Leu-Arg-Gly-Gly-AMC + H2O => 7-Amino-4-methylcoumarin + Arg-Leu-Arg-Gly-Gly; inhibited by 1-[(1R)-1-(1-Naphthyl)ethyl]-N-(3-pyridinylmethyl)-4-piperidinecarboxamide
  H2O + Arg-Leu-Arg-Gly-Gly-AMC => Arg-Leu-Arg-Gly-Gly + 7-Amino-4-methylcoumarin; inhibited by N-[2-(3-Fluorophenyl)ethyl]-1-[(1R)-1-(1-naphthyl)ethyl]-4-piperidinecarboxamide
SARS coronavirus: enzyme, rep (P0C6X7), 1a (P0C6U8). Source: A noncovalent class of papain-like protease/deubiquitinase inhibitors blocks SARS virus replication (PMID 18852458).
  H2O + Arg-Leu-Arg-Gly-Gly-AMC => 7-Amino-4-methylcoumarin + Arg-Leu-Arg-Gly-Gly; inhibited by 5-N-Acetylamino-2-methyl-N-[(1R)-1-(1-naphthyl)ethyl]benzamide
  Arg-Leu-Arg-Gly-Gly-AMC + H2O => 7-Amino-4-methylcoumarin + Arg-Leu-Arg-Gly-Gly; inhibited by 2-Methyl-N-[(1R)-1-(1-naphthyl)ethyl]-5-nitrobenzamide
  Arg-Leu-Arg-Gly-Gly-AMC + H2O => Arg-Leu-Arg-Gly-Gly + 7-Amino-4-methylcoumarin; inhibited by 5-Amino-2-methyl-N-[(1R)-1-(1-naphthyl)ethyl]benzamide
SARS coronavirus: enzyme, rep (P0C6X7), 1a (P0C6U8). Source: Structure-based design, synthesis, and biological evaluation of a series of novel and reversible inhibitors for the severe acute respiratory syndrome- coronavirus papain-like protease (PMID 19645480).
  H2O + Arg-Leu-Arg-Gly-Gly-AMC => 7-Amino-4-methylcoumarin + Arg-Leu-Arg-Gly-Gly; inhibited by 2-Methoxy-N-[(1R)-1-(2-naphthyl)ethyl]benzamide
  H2O + Arg-Leu-Arg-Gly-Gly-AMC => 7-Amino-4-methylcoumarin + Arg-Leu-Arg-Gly-Gly; inhibited by 3-Methoxy-N-[(1R)-1-(2-naphthyl)ethyl]benzamide
  H2O + Arg-Leu-Arg-Gly-Gly-AMC => 7-Amino-4-methylcoumarin + Arg-Leu-Arg-Gly-Gly; inhibited by 4-Amino-N-[(1R)-1-naphthalen-2-ylethyl]benzamide
  H2O + Arg-Leu-Arg-Gly-Gly-AMC => Arg-Leu-Arg-Gly-Gly + 7-Amino-4-methylcoumarin; inhibited by N,2-Dimethyl-N-[(1R)-1-(1-naphthyl)ethyl]benzamide
  H2O + Arg-Leu-Arg-Gly-Gly-AMC => 7-Amino-4-methylcoumarin + Arg-Leu-Arg-Gly-Gly; inhibited by 5-Amino-2-methyl-N-[(1R)-1-(1-naphthyl)ethyl]benzamide
  Arg-Leu-Arg-Gly-Gly-AMC + H2O => 7-Amino-4-methylcoumarin + Arg-Leu-Arg-Gly-Gly; inhibited by 5-Amino-2-methyl-N-[2-(1-naphthyl)-2-propanyl]benzamide
  H2O + Arg-Leu-Arg-Gly-Gly-AMC => Arg-Leu-Arg-Gly-Gly + 7-Amino-4-methylcoumarin; inhibited by 5-Iodo-2-methyl-N-[(1R)-1-(1-naphthyl)ethyl]benzamide
  Arg-Leu-Arg-Gly-Gly-AMC + H2O => Arg-Leu-Arg-Gly-Gly + 7-Amino-4-methylcoumarin; inhibited by 2-Methyl-5-[(methylamino)methyl]-N-[(1R)-1-(1-naphthyl)ethyl]benzamide
SARS coronavirus: enzyme, rep (P0C6X7), 1a (P0C6U8). Source: Severe acute respiratory syndrome coronavirus papain-like novel protease inhibitors: design, synthesis, protein-ligand X-ray structure and biological evaluation (PMID 20527968).
  Arg-Leu-Arg-Gly-Gly-AMC + H2O => 7-Amino-4-methylcoumarin + Arg-Leu-Arg-Gly-Gly; inhibited by N-[(2-Methoxyphenyl)methyl]-1-(naphthalen-1-ylmethyl)piperidine-4-carboxamide
  H2O + Arg-Leu-Arg-Gly-Gly-AMC => 7-Amino-4-methylcoumarin + Arg-Leu-Arg-Gly-Gly; inhibited by N-[(4-Methoxyphenyl)methyl]-1-[(1R)-1-naphthalen-1-ylethyl]piperidine-4-carboxamide
  Arg-Leu-Arg-Gly-Gly-AMC + H2O => Arg-Leu-Arg-Gly-Gly + 7-Amino-4-methylcoumarin; inhibited by N-[(2-Methoxyphenyl)methyl]-1-[(1R)-1-naphthalen-1-ylethyl]piperidine-4-carboxamide
  H2O + Arg-Leu-Arg-Gly-Gly-AMC => 7-Amino-4-methylcoumarin + Arg-Leu-Arg-Gly-Gly; inhibited by N-(1,3-Benzodioxol-5-ylmethyl)-1-[(1S)-1-naphthalen-1-ylethyl]piperidine-4-carboxamide
SARS coronavirus: enzyme, rep (P0C6X7), 1a (P0C6U8). Source: X-ray structural and biological evaluation of a series of potent and highly selective inhibitors of human coronavirus papain- like proteases (PMID 24568342).
  Arg-Leu-Arg-Gly-Gly-AMC + H2O => 7-Amino-4-methylcoumarin + Arg-Leu-Arg-Gly-Gly; inhibited by N-Benzyl-1-[(1R)-1-(1-naphthyl)ethyl]-4-piperidinecarboxamide
  H2O + Arg-Leu-Arg-Gly-Gly-AMC => 7-Amino-4-methylcoumarin + Arg-Leu-Arg-Gly-Gly; inhibited by 1-[(1R)-1-(1-Naphthyl)ethyl]-N-[(1R)-1-phenylethyl]-4-piperidinecarboxamide
  H2O + Arg-Leu-Arg-Gly-Gly-AMC => Arg-Leu-Arg-Gly-Gly + 7-Amino-4-methylcoumarin; inhibited by 1-[(1R)-1-(1-Naphthyl)ethyl]-N-[(1S)-1-phenylethyl]-4-piperidinecarboxamide
  H2O + Arg-Leu-Arg-Gly-Gly-AMC => Arg-Leu-Arg-Gly-Gly + 7-Amino-4-methylcoumarin; inhibited by N-[(1R)-2-Methoxy-1-phenylethyl]-1-[(1R)-1-(1-naphthyl)ethyl]-4-piperidinecarboxamide
  Arg-Leu-Arg-Gly-Gly-AMC + H2O => 7-Amino-4-methylcoumarin + Arg-Leu-Arg-Gly-Gly; inhibited by N-(4-Ethylbenzyl)-1-[(1R)-1-(1-naphthyl)ethyl]-4-piperidinecarboxamide
  H2O + Arg-Leu-Arg-Gly-Gly-AMC => 7-Amino-4-methylcoumarin + Arg-Leu-Arg-Gly-Gly; inhibited by N-[4-(Methylcarbamoyl)benzyl]-1-[(1R)-1-(1-naphthyl)ethyl]-4-piperidinecarboxamide
  H2O + Arg-Leu-Arg-Gly-Gly-AMC => 7-Amino-4-methylcoumarin + Arg-Leu-Arg-Gly-Gly; inhibited by N-[3-(Methylcarbamoyl)benzyl]-1-[(1R)-1-(1-naphthyl)ethyl]-4-piperidinecarboxamide
  Arg-Leu-Arg-Gly-Gly-AMC + H2O => 7-Amino-4-methylcoumarin + Arg-Leu-Arg-Gly-Gly; inhibited by N-(4-Acetamidobenzyl)-1-[(1R)-1-(1-naphthyl)ethyl]-4-piperidinecarboxamide
  Arg-Leu-Arg-Gly-Gly-AMC + H2O => Arg-Leu-Arg-Gly-Gly + 7-Amino-4-methylcoumarin; inhibited by N-(3-Acetamidobenzyl)-1-[(1R)-1-(1-naphthyl)ethyl]-4-piperidinecarboxamide
  H2O + Arg-Leu-Arg-Gly-Gly-AMC => Arg-Leu-Arg-Gly-Gly + 7-Amino-4-methylcoumarin; inhibited by N-(4-Chlorobenzyl)-1-[(1R)-1-(1-naphthyl)ethyl]-4-piperidinecarboxamide
  Arg-Leu-Arg-Gly-Gly-AMC + H2O => Arg-Leu-Arg-Gly-Gly + 7-Amino-4-methylcoumarin; inhibited by N-(3,4-Difluorobenzyl)-1-[(1R)-1-(1-naphthyl)ethyl]-4-piperidinecarboxamide
  H2O + Arg-Leu-Arg-Gly-Gly-AMC => 7-Amino-4-methylcoumarin + Arg-Leu-Arg-Gly-Gly; inhibited by N-(4-Fluorobenzyl)-1-[(1R)-1-(1-naphthyl)ethyl]-4-piperidinecarboxamide
  Arg-Leu-Arg-Gly-Gly-AMC + H2O => 7-Amino-4-methylcoumarin + Arg-Leu-Arg-Gly-Gly; inhibited by N-(3-Fluorobenzyl)-1-[(1R)-1-(1-naphthyl)ethyl]-4-piperidinecarboxamide
  H2O + Arg-Leu-Arg-Gly-Gly-AMC => Arg-Leu-Arg-Gly-Gly + 7-Amino-4-methylcoumarin; inhibited by N-(3-Fluorobenzyl)-1-[1-(5-quinolinyl)ethyl]-4-piperidinecarboxamide
  H2O + Arg-Leu-Arg-Gly-Gly-AMC => Arg-Leu-Arg-Gly-Gly + 7-Amino-4-methylcoumarin; inhibited by N-(3-Fluorobenzyl)-1-[1-(5-isoquinolinyl)ethyl]-4-piperidinecarboxamide
  H2O + Arg-Leu-Arg-Gly-Gly-AMC => 7-Amino-4-methylcoumarin + Arg-Leu-Arg-Gly-Gly; inhibited by 1-[(1R)-1-(1-Naphthyl)ethyl]-N-(4-pyridinylmethyl)-4-piperidinecarboxamide
  Arg-Leu-Arg-Gly-Gly-AMC + H2O => 7-Amino-4-methylcoumarin + Arg-Leu-Arg-Gly-Gly; inhibited by N-[(2-Methoxy-4-pyridinyl)methyl]-1-[(1R)-1-(1-naphthyl)ethyl]-4-piperidinecarboxamide
  H2O + Arg-Leu-Arg-Gly-Gly-AMC => Arg-Leu-Arg-Gly-Gly + 7-Amino-4-methylcoumarin; inhibited by N-[2-(4-Chlorophenyl)ethyl]-1-[(1R)-1-(1-naphthyl)ethyl]-4-piperidinecarboxamide
  Arg-Leu-Arg-Gly-Gly-AMC + H2O => Arg-Leu-Arg-Gly-Gly + 7-Amino-4-methylcoumarin; inhibited by N-(3-Fluorobenzyl)-1-(1,2,3,4-tetrahydro-4-phenanthrenyl)-4-piperidinecarboxamide
  H2O + Arg-Leu-Arg-Gly-Gly-AMC => 7-Amino-4-methylcoumarin + Arg-Leu-Arg-Gly-Gly; inhibited by N-(1,3-Benzodioxol-5-ylmethyl)-1-[(1R)-1-naphthalen-1-ylethyl]piperidine-4-carboxamide
Schizosaccharomyces pombe: ubiquitinyl hydrolase 1 (EC 3.4.19.12), mug105 (O13979). Source: A family of unconventional deubiquitinases with modular chain specificity determinants (PMID 29476094).
  Arg-Leu-Arg-Gly-Gly-AMC + H2O => 7-Amino-4-methylcoumarin + Arg-Leu-Arg-Gly-Gly; rate law Michaelis-Menten; recombinant; 30 °C; concentration(Arg-Leu-Arg-Gly-Gly-AMC) 0 to 0.00015 M, kcat 7.2 ± 0.3 s^-1, Km(Arg-Leu-Arg-Gly-Gly-AMC) 1.22e-05 ± 2.3e-06 M, concentration(unknown compound) 1e-07 M
Also curated for: Human coronavirus NL63 EC 3.4.22.n14 (PMID 24568342); SARS coronavirus EC 3.4.22.n14 (PMID 18852458); SARS coronavirus EC 3.4.22.n14 (PMID 19645480); SARS coronavirus EC 3.4.22.n14 (PMID 20527968); SARS coronavirus EC 3.4.22.n14 (PMID 24568342).